HMGN2P10 (Homo sapiens): relations recorded in Comparative Toxicogenomics Database

HMGN2P10 is affected by cadmium dichloride [PMID 26472689].